# Collagen type XVII trimer
Organism: Homo sapiens
Complex Portal accession: CPX-1758
Also called: Type XVII collagen
Assembly: Homotrimer.

Nonfibrillar collagen that is a transmembrane protein. Collagen XVII is a structural component of hemidesmosomes, multiprotein complexes at the dermal-epidermal basement membrane zone that mediate adhesion of keratinocytes to the underlying membrane.

Properties: Triple-helices consisting of about 1000 amino acids per chain forming a coiled coil structure. Each polypeptide forms a left-handed helix in which every third residue, glycine, comes into the centre of the superhelix.

Gene Ontology: structural molecule activity (GO:0005198); collagen type XVII trimer (GO:0030937)

Components:
COL17A1 (Collagen alpha-1(XVII) chain, UniProt Q9UMD9), 3 copies

Evidence: biological system reconstruction evidence based on inference from background scientific knowledge used in manual assertion (ECO:0005547)
References: PMID 1916105, PMID 17876790